Caption: Anaerobic metabolic pathway of phenylalanine to benzoyl-CoA in A. aromaticum and proposed aor operon. Enzymes, corresponding genes, and notes: Pat, phenylalanine aminotransferase (ebA596); Pdc, phenylpyruvate decarboxylase (ebA6545); AOR, phenylacetaldehyde:ferredoxin oxidoreductase (ebA5005; 49% identity with AOR from Pyrococcus furiosus []), and PDH, phenylacetaldehyde dehydrogenase (ebA4954); Fd, ferredoxin (ebA5004), and ferredoxin:NADH oxidoreductase (ebA5007), which may recycle ferredoxin to its oxidized state, are encoded in a common operon with AOR (connected by broken lines); PadJ, phenylacetate-CoA ligase (ebA5402); PadBCD, phenylacetyl-CoA:acceptor oxidoreductase (ebA5393, ebA5395, ebA5396); PadEFGHI, phenylglyoxylate:acceptor oxidoreductase (ebA5397, ebB191, ebA5399 to ebA5401). A newly identified gene (ebA5008) coding for a MoaD-like protein involved in molybdenum cofactor biosynthesis is present at the 3′ flank of ebA5007. Gene ebA5010, coding for a hypothetical protein (hyp.), was reannotated as a shortened version with a different translation start site.
Paper: Simultaneous Involvement of a Tungsten-Containing Aldehyde:Ferredoxin Oxidoreductase and a Phenylacetaldehyde Dehydrogenase in Anaerobic Phenylalanine Metabolism. Carlotta Debnar-Daumler, et al. J Bacteriol. 2014 Jan;196(2):483-492. PMC3911259, F1
Pathway figure: Anaerobic metabolic pathway of phenylalanine to benzoyl-CoA in A
